MNXR159177: Transport of LeuTrpArg, Extracellular

Reaction: PMF (MNXM01) [side 1] + Leucyl-Tryptophanyl-Arginine (MNXM744771) [side 1] = PMF (MNXM01) [side 2] + Leucyl-Tryptophanyl-Arginine (MNXM744771) [side 2]
Mass and charge balanced. Transport between compartments.

The same reaction in each source database:
- BiGG LEUTRPARGt (Transport of LeuTrpArg, Extracellular): H+ [cytosol] + Leucyl-Tryptophanyl-Arginine [cytosol] = H+ [extracellular] + Leucyl-Tryptophanyl-Arginine [extracellular]
